Reaction: NAD+ + meso-Tartrate <-> NADH + H+ + 2-Hydroxy-3-oxosuccinate (SABIO-RK)

Sus scrofa: tartrate dehydrogenase (EC 1.1.1.93).
  - meso-Tartrate + NAD+ => H+ + NADH + 2-Hydroxy-3-oxosuccinate; rate law Ordered Bi Bi; pH 8, 25 °C; Km(meso-Tartrate) 0.00112 ± 0.00052 M, Km(2-Hydroxy-3-oxosuccinate) 3.5e-05 ± 2.1e-06 M, Km(NADH) 2.4e-05 ± 1.8e-06 M, Ki(NADH) 1.2e-06 ± 5e-07 M, kcat 296.7 ± 23.33 s^-1, Ki(NAD+) 0.000348 ± 0.000144 M, Km(NAD+) 0.000158 ± 2.4e-05 M, kcat 1.317 ± 0.02 s^-1
  - meso-Tartrate + NAD+ => 2-Hydroxy-3-oxosuccinate + H+ + NADH; rate law Ordered Bi Bi; pH 8, 25 °C; Km(NADH) 2.6e-06 ± 6e-07 M, kcat 13.23 ± 0.5 s^-1, Ki(NAD+) 0.000279 ± 6.9e-05 M, Km(meso-Tartrate) 0.0008 ± 0.00042 M, Km(NAD+) 3e-05 ± 1.2e-05 M, Ki(NADH) 1e-06 ± 6e-07 M, Km(2-Hydroxy-3-oxosuccinate) 2.5e-05 ± 1.3e-06 M, kcat 0.155 ± 0.01333 s^-1